RHEA:52428: 12-oxo-leukotriene B4 + NADH + H(+) = 12-oxo-(5S)-hydroxy-(6Z,8E,14Z)-eicosatrienoate + NAD(+)

Left side:
- 12-oxo-leukotriene B4 [12-dehydro-leukotriene B4(1−)]: CHEBI:133309; formula C20H29O4, charge -1; SMILES CCCCC/C=C\CC(=O)/C=C/C=C/C=C\[C@@H](O)CCCC(=O)[O-]
- NADH [NADH(2−)]: CHEBI:57945; formula C21H27N7O14P2, charge -2; SMILES NC(=O)C1=CN([C@@H]2O[C@H](COP(=O)([O-])OP(=O)([O-])OC[C@H]3O[C@@H](n4cnc5c(N)ncnc54)[C@H](O)[C@@H]3O)[C@@H](O)[C@H]2O)C=CC1
- H(+) [hydron]: CHEBI:15378; formula H, charge 1; SMILES [H+]
Right side:
- 12-oxo-(5S)-hydroxy-(6Z,8E,14Z)-eicosatrienoate [10,11-dihydro-12-oxoleukotriene B4(1−)]: CHEBI:133319; formula C20H31O4, charge -1; SMILES CCCCC/C=C\CC(=O)CC/C=C/C=C\[C@@H](O)CCCC(=O)[O-]
- NAD(+) [NAD(1−)]: CHEBI:57540; formula C21H26N7O14P2, charge -1; SMILES NC(=O)c1ccc[n+]([C@@H]2O[C@H](COP(=O)([O-])OP(=O)([O-])OC[C@H]3O[C@@H](n4cnc5c(N)ncnc54)[C@H](O)[C@@H]3O)[C@@H](O)[C@H]2O)c1
Reaction SMILES (left to right): CCCCC/C=C\CC(=O)/C=C/C=C/C=C\[C@@H](O)CCCC(=O)[O-].NC(=O)C1=CN([C@@H]2O[C@H](COP(=O)([O-])OP(=O)([O-])OC[C@H]3O[C@@H](N4C=NC5=C4N=CN=C5N)[C@H](O)[C@@H]3O)[C@@H](O)[C@H]2O)C=CC1.[H+]>>CCCCC/C=C\CC(=O)CC/C=C/C=C\[C@@H](O)CCCC(=O)[O-].NC(=O)C1=CC=C[N+]([C@@H]2O[C@H](COP(=O)([O-])OP(=O)([O-])OC[C@H]3O[C@@H](N4C=NC5=C4N=CN=C5N)[C@H](O)[C@@H]3O)[C@@H](O)[C@H]2O)=C1
Status: approved, chemically balanced.

Literature: PMID:17623009, PMID:1657938
